Pin1: innate immunity interactions
Curated in InnateDB. Organism: Mus musculus.

Pin1 interacts with Gria1 (physical association). anti bait coimmunoprecipitation, hippocampus, PMID 28239767
Pin1 interacts with Gria2 (physical association). anti bait coimmunoprecipitation, hippocampus, PMID 28239767
Pin1 interacts with Grin2a (physical association). anti bait coimmunoprecipitation, hippocampus, PMID 28239767
Pin1 interacts with Grin2b (physical association). anti bait coimmunoprecipitation, hippocampus, PMID 28239767
Pin1 interacts with Gsk3b (physical association). anti bait coimmunoprecipitation, brain, PMID 22184106
Pin1 physically interacts with App (physical interaction). gst pull down, neuroblastoma cell line, PMID 16554819
Pin1 physically interacts with Btk (physical interaction). coimmunoprecipitation, B cell, B-lymphoma cell line, PMID 16644721
Pin1 physically interacts with Nono (physical interaction). coimmunoprecipitation, epithelial cell, cervical cancer cell line, PMID 15701524